Curated chemical-gene interactions, Comparative Toxicogenomics Database
Organism: Rattus norvegicus

The compound results in increased expression of protein:
- Fos, Gad1 (PMID 15486230)

The compound results in decreased secretion of protein:
- Lhb (PMID 15486230)

Compound: alpha helical corticotropin-releasing hormone (MeSH C069206)
